AMP biosynthesis via de novo pathway in Shigella dysenteriae serotype 1 (strain Sd197)

Class: Purine metabolism

Sub-pathway: AMP from IMP
Step 1 of 2: Adenylosuccinate synthetase, gene purA (SDY_4412), UniProt Q328F6, EC 6.3.4.4
  IMP + L-aspartate + GTP = N(6)-(1,2-dicarboxyethyl)-AMP + GDP + phosphate + 2 H(+) [RHEA:15753]
  Cofactors: Mg(2+)
  Location: Cytoplasm
  Evidence for the pathway: by sequence model
